Pathway: pentose phosphate pathway
Organism: Prochlorococcus marinus (strain MIT 9211)

Class: Carbohydrate degradation

Sub-pathway: D-ribose 5-phosphate from D-ribulose 5-phosphate (non-oxidative stage)
Step 1 of 1: Ribose-5-phosphate isomerase A, gene rpiA (P9211_16111), UniProt A9BCI0, EC 5.3.1.6
  aldehydo-D-ribose 5-phosphate = D-ribulose 5-phosphate [RHEA:14657]
  Function: Catalyzes the reversible conversion of ribose-5-phosphate to ribulose 5-phosphate.
  Evidence for the pathway: by sequence model

Sub-pathway: D-glyceraldehyde 3-phosphate and beta-D-fructose 6-phosphate from D-ribose 5-phosphate and D-xylulose 5-phosphate (non-oxidative stage)
Step 2 of 3: Transaldolase, gene tal (P9211_05211), UniProt A9BEE2, EC 2.2.1.2
  D-sedoheptulose 7-phosphate + D-glyceraldehyde 3-phosphate = D-erythrose 4-phosphate + beta-D-fructose 6-phosphate [RHEA:17053]
  Location: Cytoplasm
  Function: Transaldolase involved in the non-oxidative phase in the pentose phosphate pathway. Catalyzes the reversible conversion of sedoheptulose-7-phosphate and D-glyceraldehyde 3-phosphate into erythrose-4-phosphate and beta-D-fructose 6-phosphate. Transaldolase is important for the balance of metabolites in the pentose-phosphate pathway.
  Evidence for the pathway: by sequence model
